Possible Homo sapiens genes, matched automatically to the figure's text: SIRPA, CD47, IFNG

Caption: Application of endogenous microorganisms in cancer therapy. Treatment strategies involving endogenous microorganisms in cancer therapy. (a) Under the synergistic effect of Bifidobacterium and anti-CD47 antibodies, dendritic cells activate the STING signaling pathway and type I interferon signaling, thereby enhancing their capacity for cross-presentation of tumor antigens and subsequently activating CD8⁺ T cells to induce an antitumor immune response. (b) The microbe-derived metabolite indole-3-acetic acid (3-IAA) enhances the efficacy of the chemotherapeutic agents 5-fluorouracil, irinotecan, and oxaliplatin in pancreatic cancer; specific intratumoral microbes (Escherichia coli, Bacteroides fragilis, Bifidobacterium breve, and Parvimonas micra) diminish the therapeutic bioavailability of the first-line colorectal cancer drug 5-fluorouracil by metabolizing it into inactive forms. (c) Lactobacillus reuteri colonizes melanoma lesions and produces the tryptophan metabolite indole-3-aldehyde, which enhances interferon-γ-producing CD8 + T cells and synergizes with immune checkpoint inhibitor therapy. (d) Direct microbial therapeutic approaches include the administration of antibiotics and intratumoral injection of bacterial spores
Paper: The application of AI-driven and engineered intratumoral microbes in cancer therapy. Yuxuan Guo, et al. J Transl Med. 2026;24(NA). PMC12821971, F4
Pathway figure: Application of endogenous microorganisms in cancer therapy
